# GD2
KEGG glycan G00114
Also called: (Gal)1 (GalNAc)1 (Glc)1 (Neu5Ac)2 (Cer)1

[Properties]
- Mass: 1110 (Cer)
- Composition: (Gal)1 (GalNAc)1 (Glc)1 (Neu5Ac)2 (Cer)1

[Pathways]
- Glycosphingolipid biosynthesis - ganglio series (map00604)
- Metabolic pathways (map01100)

[Classification]
- Lipids > SP  Sphingolipids > SP06 Acidic glycosphingolipids > SP0601 Gangliosides
- Cancer-associated carbohydrates [br08441.html] > Glycosphingolipid

[Comment]
- Same as: C06134

[Cross-references]
- CCSD
- 2670 3675 6511 6889 8102 9325 11566 13637 13657 14449 15396 15554 16078 17003 17088 17878 18910 18957 19364 21307 21511 21809 21983 22206 23861 23912 25789 25909 25938 25960 25966 26137 26143 26833 27261 27456 27465 29991 30387 30646 31970 31990 32003 32040 32084 32675 32688 32705 33684 34105 34662 34683 34684 34692 34700 34822 34827 34863 34888 34896 34908 34928 34938 35161 35303 35304 35334 35338 35414 35525 35561 35585 35624 35659 35791 35800 35933 35999 36105 36126 36638 36869 36903 36904 36929 37024 37223 37255 37281 37344 37478 37644 38080 38084 38106 38118 38125 38138 38383 38395 38633 39203 39427 39788 40353 40358 40560 42142 42413 42798 43291 43464 43494 43611 43833 44048 44075 44191 44815 44825 44884 44942 45145 45159 45359 45880 46033 46039 46055 46267 46345 46499 46867 46990 47377 47387 47852 48420 48424 48541 49486 49494 49500 50157 50177 50183 50192 50216 50260 50701 50798
- GlyTouCan: G02657AK
- LIPIDMAPS: LMSP0601AN00
- JCGGDB: JCGG-STR004909
- GlycoEpitope: EP0061 EP0308
